# STAR, steroidogenic acute regulatory protein (Homo sapiens)

Lipid-related gene in the LIPID MAPS Proteome Database (LMP002045). Gene ID 6770. UniProt P49675.

Synonyms: STARD1
Map Location: 8p11.2
Summary: The protein encoded by this gene plays a key role in the acute regulation of steroid hormone synthesis by enhancing the conversion of cholesterol into pregnenolone. This protein permits the cleavage of cholesterol into pregnenolone by mediating the transport of cholesterol from the outer mitochondrial membrane to the inner mitochondrial membrane. Mutations in this gene are a cause of congenital lipoid adrenal hyperplasia (CLAH), also called lipoid CAH. A pseudogene of this gene is located on chromosome 13. [provided by RefSeq, Jul 2008]
Disease: Adrenal hyperplasia 1 (AH1) [MIM
Function: Plays a key role in steroid hormone synthesis by enhancing the metabolism of cholesterol into pregnenolone. Mediates the transfer of cholesterol from the outer mitochondrial membrane to the inner mitochondrial membrane where it is cleaved to pregnenolone.
Pathway: Steroid metabolism; cholesterol metabolism.
Similarity: Contains 1 START domain. {ECO
Subcellular Location: Mitochondrion.
Subunit: May interact with TSPO.
Tissue Specificity: Expressed in gonads, adrenal cortex and kidney.
KEGG pathways: Ovarian steroidogenesis
Reactome pathways: Pregnenolone biosynthesis
GO function: cholesterol binding (IEA)
GO process: C21-steroid hormone biosynthetic process (TAS); bile acid biosynthetic process (IEA); biphenyl metabolic process (IEA); brain development (IEA); cellular response to alkaloid (IEA); cellular response to antibiotic (IEA); cellular response to cAMP (IEA); cellular response to cadmium ion (IEA); cellular response to dexamethasone stimulus (IEA); cellular response to epinephrine stimulus (IEA); cellular response to fibroblast growth factor stimulus (IEA); cellular response to follicle-stimulating hormone stimulus (IEA); cellular response to glucose stimulus (IEA); cellular response to growth hormone stimulus (IEA); cellular response to insulin stimulus (IEA); cellular response to interferon-alpha (IEA); cellular response to interferon-gamma (IEA); cellular response to lipopolysaccharide (IEA); cellular response to luteinizing hormone stimulus (IEA); cellular response to transforming growth factor beta stimulus (IEA); cholesterol metabolic process (IEA); circadian sleep/wake cycle, REM sleep (IEA); dibenzo-p-dioxin metabolic process (IEA); diterpenoid metabolic process (IEA); estrogen biosynthetic process (IEA); fractalkine metabolic process (IEA); glucocorticoid metabolic process (IEA); insecticide metabolic process (IEA); intracellular cholesterol transport (IEA); male gonad development (IEA); negative regulation of neuron apoptotic process (IEA); phenol-containing compound metabolic process (IEA); phthalate metabolic process (IEA); positive regulation of gene expression (IEA); positive regulation of neurogenesis (IEA); progesterone biosynthetic process (IEA); regulation of neuronal synaptic plasticity (IEA); regulation of steroid biosynthetic process (IEA); response to activity (IEA); response to corticosterone (IEA); response to drug (IEA); response to estrogen (IEA); response to ethanol (IEA); response to fungicide (IEA); response to herbicide (IEA); response to hydrogen peroxide (IEA); response to ionizing radiation (IEA); response to lead ion (IEA); response to leptin (IEA); response to nicotine (IEA); response to nutrient (IEA); small molecule metabolic process (TAS); steroid biosynthetic process (TAS); steroid metabolic process (TAS); testosterone biosynthetic process (IEA)
GO component: cytosol (IEA); mitochondrial crista (IEA); mitochondrial intermembrane space (TAS); neuron projection (IEA); neuronal cell body (IEA)
Domains: START-like domain; START_lipid-bd_dom; Steroidogenic acute regulatory protein-like